Regulon: HrcA regulon
Organism: Clostridium kluyveri DSM 555
Source: RegPrecise 3
Regulator type: Transcription factor
Regulation mode: repressor
Size: 7 genes in 3 operons
Method: comparative genomics reconstruction; positions are relative to the first gene's start codon
Biological process: Heat shock response
Effector: Heat shock
Regulator family: HrcA
Regulator locus tag: CKL_0900
Regulog: HrcA - Clostridia-1

Regulated operons:
Operon groES-groEL
  Site: TTAGCACTCATAATTAATGAGTGCTAA at -84 (score 7.9)
  groES (CKL_0463): Heat shock protein 60 family co-chaperone GroES
  groEL (CKL_0464): Heat shock protein 60 family chaperone GroEL
Operon hrcA-grpE-dnaK-dnaJ
  Site: TTAGCACTCAATGCTAGCGAGTGCTAA at -42 (score 7.6)
  hrcA (CKL_0900): Heat-inducible transcription repressor HrcA
  grpE (CKL_0901): Heat shock protein GrpE
  dnaK (CKL_0902): Chaperone protein DnaK
  dnaJ (CKL_0903): Chaperone protein DnaJ
Operon htpG
  Site: TTAGCACTCAAGTATTATAAGTGCTAA at -202 (score 7.1)
  htpG (CKL_2212): Chaperone protein HtpG
